Relations of Homo sapiens SLC25A12 in PathBank, through Pathway Commons
The pairs below are inferred automatically from reactions and complexes. Any citations are for those, not for the pair itself.

SLC25A12 catalyses a step that precedes the step catalysed by ALDH4A1 [PMID 454616, 2088925, 14598172, 15663181]; OAT [PMID 1737786, 6819292, 9514741, 10369257, 10642534, 11566871 and 6 more].